Equation: a very-long-chain 2,3-saturated fatty acyl-CoA + oxidized [electron-transfer flavoprotein] + H(+) = a very-long-chain (2E)-enoyl-CoA + reduced [electron-transfer flavoprotein]
Left side:
- a very-long-chain 2,3-saturated fatty acyl-CoA [very long-chain 3-substituted propanoyl-CoA(4−)]: CHEBI:83724; formula C24H35N7O17P3SR, charge -4; SMILES *CCC(=O)SCCNC(=O)CCNC(=O)[C@H](O)C(C)(C)COP(=O)([O-])OP(=O)([O-])OC[C@H]1O[C@@H](n2cnc3c(N)ncnc32)[C@H](O)[C@@H]1OP(=O)([O-])[O-]
- oxidized [electron-transfer flavoprotein]: GENERIC:10685; reactive part FAD (CHEBI:57692)
- H(+) [hydron]: CHEBI:15378; formula H, charge 1; SMILES [H+]
Right side:
- a very-long-chain (2E)-enoyl-CoA [very long-chain 2,3-trans-enoyl CoA(4−)]: CHEBI:83728; formula C24H33N7O17P3SR, charge -4; SMILES */C=C/C(=O)SCCNC(=O)CCNC(=O)[C@H](O)C(C)(C)COP(=O)([O-])OP(=O)([O-])OC[C@H]1O[C@@H](n2cnc3c(N)ncnc32)[C@H](O)[C@@H]1OP(=O)([O-])[O-]
- reduced [electron-transfer flavoprotein]: GENERIC:10686; reactive part FADH2 (CHEBI:58307)
Reaction SMILES (left to right): *CCC(=O)SCCNC(=O)CCNC(=O)[C@H](O)C(C)(C)COP(=O)([O-])OP(=O)([O-])OC[C@H]1O[C@@H](N2C=NC3=C2N=CN=C3N)[C@H](O)[C@@H]1OP(=O)([O-])[O-].CC1=CC2=C(C=C1C)N(C[C@H](O)[C@H](O)[C@H](O)COP(=O)([O-])OP(=O)([O-])OC[C@H]1O[C@@H](N3C=NC4=C3N=CN=C4N)[C@H](O)[C@@H]1O)C1=NC(=O)[N-]C(=O)C1=N2.[H+]>>*/C=C/C(=O)SCCNC(=O)CCNC(=O)[C@H](O)C(C)(C)COP(=O)([O-])OP(=O)([O-])OC[C@H]1O[C@@H](N2C=NC3=C2N=CN=C3N)[C@H](O)[C@@H]1OP(=O)([O-])[O-].CC1=CC2=C(C=C1C)N(C[C@H](O)[C@H](O)[C@H](O)COP(=O)([O-])OP(=O)([O-])OC[C@H]1O[C@@H](N3C=NC4=C3N=CN=C4N)[C@H](O)[C@@H]1O)C1=C(N2)C(=O)NC(=O)N1
Status: approved, chemically balanced.
Specific form of: a 2,3-saturated acyl-CoA + oxidized [electron-transfer flavoprotein] + H(+) = a (2E)-enoyl-CoA + reduced [electron-transfer flavoprotein] (RHEA:44704)
General form of 5 reaction(s):
- tetracosanoyl-CoA + oxidized [electron-transfer flavoprotein] + H(+) = (2E)-tetracosenoyl-CoA + reduced [electron-transfer flavoprotein] (RHEA:47232)
- hexacosanoyl-CoA + oxidized [electron-transfer flavoprotein] + H(+) = (2E)-hexacosenoyl-CoA + reduced [electron-transfer flavoprotein] (RHEA:48216)
- tricosanoyl-CoA + oxidized [electron-transfer flavoprotein] + H(+) = (2E)-tricosenoyl-CoA + reduced [electron-transfer flavoprotein] (RHEA:48220)
- (13Z)-docosenoyl-CoA + oxidized [electron-transfer flavoprotein] + H(+) = (2E,13Z)-docosadienoyl-CoA + reduced [electron-transfer flavoprotein] (RHEA:83051)
- (11Z)-docosenoyl-CoA(4-) + oxidized [electron-transfer flavoprotein] + H(+) = (2E,11Z)-docosadienoyl-CoA + reduced [electron-transfer flavoprotein] (RHEA:83291)

Enzymes curated in Swiss-Prot (5 proteins, 5 organisms):
- Homo sapiens (Human): ACADVL (P49748; physiological direction left-to-right; experimental; PMID:21237683)
- Rattus norvegicus (Rat): Acadvl (P45953; physiological direction left-to-right; experimental; PMID:1730632)
- Bos taurus (Bovine): ACADVL (P48818; physiological direction left-to-right; by similarity)
- Macaca fascicularis (Crab-eating macaque) (Cynomolgus monkey): ACADVL (Q8HXY7; physiological direction left-to-right; by similarity)
- Mus musculus (Mouse): Acadvl (P50544; physiological direction left-to-right; by similarity)

Literature: PMID:7769092, PMID:1730632, PMID:18227065

Enzyme classification: EC 1.3.8.9, very-long-chain acyl-CoA dehydrogenase
Gene Ontology function: GO:0017099 very-long-chain fatty acyl-CoA dehydrogenase activity
Cross-references: MetaCyc RXN-13451
Rhea entry RHEA:19181.
